HSD11B1, hydroxysteroid (11-beta) dehydrogenase 1 (Homo sapiens)

Lipid-related gene in the LIPID MAPS Proteome Database (LMP001084). Gene ID 3290. UniProt P28845.

Synonyms: 11-DH; 11-beta-HSD1; CORTRD2; HDL; HSD11; HSD11B; HSD11L; SDR26C1
Map Location: 1q32-q41
EC Number: 1.1.1.146
Summary: The protein encoded by this gene is a microsomal enzyme that catalyzes the conversion of the stress hormone cortisol to the inactive metabolite cortisone. In addition, the encoded protein can catalyze the reverse reaction, the conversion of cortisone to cortisol. Too much cortisol can lead to central obesity, and a particular variation in this gene has been associated with obesity and insulin resistance in children. Mutations in this gene and H6PD (hexose-6-phosphate dehydrogenase (glucose 1-dehydrogenase)) are the cause of cortisone reductase deficiency. Alternate splicing results in multiple transcript variants encoding the same protein.[provided by RefSeq, May 2011]
Catalytic Activity: An 11-beta-hydroxysteroid + NADP(+) = an 11- oxosteroid + NADPH. {ECO
Disease: Cortisone reductase deficiency (CRD) [MIM
Function: Catalyzes reversibly the conversion of cortisol to the inactive metabolite cortisone. Catalyzes reversibly the conversion of 7-ketocholesterol to 7-beta-hydroxycholesterol. In intact cells, the reaction runs only in one direction, from 7- ketocholesterol to 7-beta-hydroxycholesterol (By similarity).
Ptm: Glycosylated. {ECO
Similarity: Belongs to the short-chain dehydrogenases/reductases (SDR) family.
Subcellular Location: Endoplasmic reticulum membrane ; Single-pass type II membrane protein .
Subunit: Homodimer. {ECO
Tissue Specificity: Widely expressed. Highest expression in liver.
KEGG pathways: Chemical carcinogenesis; Steroid hormone biosynthesis
GO function: 11-beta-hydroxysteroid dehydrogenase (NADP+) activity (IEA); 11-beta-hydroxysteroid dehydrogenase [NAD(P)] activity (TAS)
GO process: glucocorticoid biosynthetic process (TAS); lung development (IEA); small molecule metabolic process (TAS); steroid metabolic process (TAS)
GO component: endoplasmic reticulum membrane (TAS); integral component of membrane (IEA); membrane (IDA)
Domains: Glucose/ribitol dehydrogenase; NAD(P)-binding domain; Short-chain dehydrogenase/reductase SDR; Short-chain dehydrogenase/reductase, conserved site